Organism: Homo sapiens
Type: enzyme
EC: 3.1.3.16, 3.1.3.48
Location: Nucleus; Cytoplasm; Cytoplasm; cytoskeleton; cytoskeleton; spindle; centrosome
General function: Involved in phosphatase activity
Specific function: Dual-specificity phosphatase. Required for centrosome separation and productive cytokinesis during cell division. May dephosphorylate the APC subunit FZR1/CDH1, thereby promoting APC-FZR1 dependent degradation of mitotic cyclins and subsequent exit from mitosis.
Domains: DSPc (PF00782)

Reactions:
Protein tyrosine phosphate + Water = protein tyrosine + Phosphate (experimental data)
A phosphoprotein + Water = a protein + Phosphate (experimental data)

Pathways:
Cell cycle (map04110)

Associated metabolites:
Phosphate; Calcium; Water

Gene Ontology:
Biological process: cell proliferation; peptidyl-tyrosine dephosphorylation; cell cycle; cell division
Cellular component: centrosome; spindle; cytoplasm; nucleus
Function: catalytic activity; hydrolase activity; phosphoric ester hydrolase activity; phosphatase activity; phosphoprotein phosphatase activity; protein tyrosine/serine/threonine phosphatase activity; hydrolase activity, acting on ester bonds; protein tyrosine phosphatase activity
Molecular function: protein tyrosine phosphatase activity; protein tyrosine/serine/threonine phosphatase activity; phosphoprotein phosphatase activity
Process: phosphate metabolic process; metabolic process; protein amino acid dephosphorylation; dephosphorylation; cellular metabolic process; phosphorus metabolic process

References:
PMID 15489334, PMID 16710414, PMID 16959974, PMID 9367992, PMID 10409437, PMID 11598127, PMID 12134069, PMID 11901424, PMID 15263015

Protein: Dual specificity protein phosphatase CDC14A (gene CDC14A, UniProt Q9UNH5, HMDBP08898, locus 1p21); also called CDC14 cell division cycle 14 homolog A